Pathway figure: Human complement cascades
Paper: Lyme Disease Pathogenesis. Jenifer Coburn, et al. Curr Issues Mol Biol. ;42:473-518. PMC8046170, F3
Automatic matches of the figure's words to Homo sapiens gene names (unchecked): CRP, CLK1, C1S, C2, C4B, C5, C9, C7, C6, VTN, C4A

Caption: Complement is activated by three pathways: the classical, lectin, and alternative pathway. In each pathway, a series of initial binding steps followed by proteolytic steps ultimately results in activation of the terminal pathway and lysis of the target cells. CRP, C-reactive protein; C1-INH, C1 esterase inhibitor; MBL, Mannose-binding lectin; MASP, MBL-associated serine protease; C4BP, C4b-binding protein; TCC, terminal complement complex. Parts of this figure are adapted from Kraiczy, P. (2016), “Travelling between two worlds: complement as a gatekeeper for an expanded host range of Lyme disease spirochetes” Vet. Sci., 3:12; doi:10.3390/vetsci3020012. Permission to reproduce under CC 4.0 (https://creativecommons.org/licenses/by/4.0).
